Left side:
- 3-lyso-sn-glycero-1-phospho-(3'-(9Z-octadecenoyl)-1'-sn-glycerol) [(R,S)-glycero-3-phospho-(3'-oleoyl-1'-glycerol)(1−)]: CHEBI:232394; formula C24H46O9P, charge -1; SMILES CCCCCCCC/C=C\CCCCCCCC(=O)OC[C@H](O)COP(=O)([O-])OC[C@H](O)CO
- 1-(9Z-octadecenoyl)-sn-glycerol [1-oleoyl-sn-glycerol]: CHEBI:75757; formula C21H40O4, charge 0; SMILES CCCCCCCC/C=C\CCCCCCCC(=O)OC[C@@H](O)CO
Right side:
- 3-(9Z-octadecenoyl)-sn-glycero-1-phospho-(3'-(9Z-octadecenoyl)-1'-sn-glycerol) [(S,S)-bis-(3-oleoylglycero)-1-phosphate(1−)]: CHEBI:139150; formula C42H78O10P, charge -1; SMILES CCCCCCCC/C=C\CCCCCCCC(=O)OC[C@H](O)COP(=O)([O-])OC[C@@H](O)COC(=O)CCCCCCC/C=C\CCCCCCCC
- glycerol: CHEBI:17754; formula C3H8O3, charge 0; SMILES OCC(O)CO
Reaction SMILES (left to right): CCCCCCCC/C=C\CCCCCCCC(=O)OC[C@H](O)COP(=O)([O-])OC[C@H](O)CO.CCCCCCCC/C=C\CCCCCCCC(=O)OC[C@@H](O)CO>>CCCCCCCC/C=C\CCCCCCCC(=O)OC[C@H](O)COP(=O)([O-])OC[C@@H](O)COC(=O)CCCCCCC/C=C\CCCCCCCC.OCC(O)CO
Status: approved, chemically balanced.

Enzymes curated in Swiss-Prot (10 proteins, 8 organisms):
- Homo sapiens (Human): PLD3, 5'-3' exonuclease PLD3 (Q8IV08; physiological direction left-to-right; experimental; PMID:39423811); PLD4, 5'-3' exonuclease PLD4 (Q96BZ4; physiological direction left-to-right; experimental; PMID:39423811)
- Bos taurus (Bovine): PLD3, 5'-3' exonuclease PLD3 (Q2KJJ8; physiological direction left-to-right; by similarity)
- Macaca fascicularis (Crab-eating macaque) (Cynomolgus monkey): PLD3, 5'-3' exonuclease PLD3 (Q4R583; physiological direction left-to-right; by similarity)
- Mus musculus (Mouse): Pld3, 5'-3' exonuclease PLD3 (O35405; physiological direction left-to-right; by similarity); Pld4, 5'-3' exonuclease PLD4 (Q8BG07; physiological direction left-to-right; by similarity)
- Pongo abelii (Sumatran orangutan) (Pongo pygmaeus abelii): PLD3, 5'-3' exonuclease PLD3 (Q5R4Y7; physiological direction left-to-right; by similarity)
- Rattus norvegicus (Rat): Pld3, 5'-3' exonuclease PLD3 (Q5FVH2; physiological direction left-to-right; by similarity)
- Xenopus laevis (African clawed frog): pld3, 5'-3' exonuclease PLD3 (Q6PB03; physiological direction left-to-right; by similarity)
- Xenopus tropicalis (Western clawed frog) (Silurana tropicalis): pld3, 5'-3' exonuclease PLD3 (Q640B3; physiological direction left-to-right; by similarity)

Literature: PMID:39423811

These participants make up RHEA:82567: 3-lyso-sn-glycero-1-phospho-(3'-(9Z-octadecenoyl)-1'-sn-glycerol) + 1-(9Z-octadecenoyl)-sn-glycerol = 3-(9Z-octadecenoyl)-sn-glycero-1-phospho-(3'-(9Z-octadecenoyl)-1'-sn-glycerol) + glycerol
Specific form of: an (R,S)-glycero-3-phospho-(3'-acyl-1'-glycerol) + a 1-acyl-sn-glycerol = a 3-acyl-sn-glycero-1-phospho-(3'-acyl-1'-sn-glycerol) + glycerol (RHEA:82563)
